Organism: Mus musculus
Source: MouseCyc (gene list; steps from MetaCyc)

Reactions in order:
1. L-homocysteine + glycine betaine => L-methionine + N,N-dimethylglycine (EC 2.1.1.5)
2. N,N-dimethylglycine + a tetrahydrofolate + an oxidized electron-transfer flavoprotein + H+ => sarcosine + a 5,10-methylenetetrahydrofolate + a reduced electron-transfer flavoprotein (EC 1.5.8.4)
3. dioxygen + H2O + sarcosine => glycine + formaldehyde + hydrogen peroxide (EC 1.5.3.1)
4. L-serine + a tetrahydrofolate <=> glycine + a 5,10-methylenetetrahydrofolate + H2O (EC 2.1.2.1)
5. L-serine => pyruvate + ammonium (EC 4.3.1.17)

Genes (8): Bhmt, Bhmt2, Dmgdh, Pipox, Shmt2, Shmt1, Sdsl, Sds

Pathway name: glycine betaine degradation

Identifier: PWY-3661
Pathway class: Glycine Betaine Degradation
Expected taxonomic range: Archaea; Bacteria
Key reactions: betaine-homocysteine S-methyltransferase
References: PMID 7692961, 7543100, 11330998, 6406829, 11422368, 9736747, 3290197, 9185627, 8611516

Summary (from the reference record of this pathway):
Glycine betaine (N,N,N-trimethylglycine) is a very efficient osmolyte found in a wide range of bacteria and plants, where it is accumulated at high cytoplasmic concentrations in response to osmotic stress, to act as an osmoprotectant [PMID 9736747].

Many organisms are also able to catabolize glycine betaine, using it as a sole source for both carbon and nitrogen [PMID 3290197, 6406829].

The degradation of glycine betaine, as well as its potential precursor, choline, have been proposed to exist as a mechanism for osmoregulation in Sinorhizobium meliloti and other organisms. When the bacteria grow at inhibitory osmolarity the enzyme activities that lead to glycine betaine degradation decrease, while the enzyme activities that convert choline to glycine betaine either remain constant or increase. In this way, a high concentration of glycine betaine can be maintained in osmotically stressed cells [PMID 3290197].

The degradation of glycine betaine proceeds by sequential demethylation [PMID 3290197]. The first methyl group is removed by glycine betaine transmethylase, producing N,N-dimethylglycine (DMG). The second methyl group is removed by the enzyme dimethylglycine dehydrogenase, forming N-methylglycine, or sarcosine, and the third methyl is removed by sarcosine oxidase (or in some organisms, monomethylglycine dehydrogenase), producing glycine and formaldehyde.

Sarcosine oxidase is a complex enzyme, containing four cofactors, one of which is tetrahydrofolate (THF). In the presence of THF the enzyme does not produce formaldehyde, but instead transfers the single carbon unit to THF, resulting in glycine and methylenetetrahydrofolate. Glycine and methylenetetrahydrofolate are the substrates of the enzyme serine hydroxymethyltransferase, which removes the single carbon unit from methylenetetrahydrofolate and transfers it to glycine, producing L-serine. Since at least in some cases the gene encoding the serine hydroxymethyltransferase is adjacent to the genes encoding the sarcosine oxidase subunits, it is very likely that L-serine is indeed the final product of this degradation pathway [PMID 9185627]. Much work has been done with sarcosine oxidase from Corynebacterium sp. P-1 [PMID 7692961, 7543100, 8611516, 11330998], but similar enzymes from other organisms have also been characterized [PMID 11422368].
